The Copper Ion Ionophore Clioquinol (Clinoquinol) Family (TC 2.B.98)
============================================================

Transporter Classification Database family. Class 2: Electrochemical Potential-driven Transporters; subclass 2.B: Nonribosomally synthesized porters.

The Copper/Zinc Ion Ionophore Clioquinol (Clinoquinol) Family Clioquinol (5-chloro-7-iodo-quinolin-8-ol; a 8-hydroxyquinoline) was used in the 1950's - 1970's as an oral anti-parasitic agent. More recently, studies have demonstrated that Clioquinol displays preclinical efficacy in the treatment of malignancy. Its anti-cancer activity relates, at least in part, to its ability to inhibit the proteasome through mechanisms dependent and independent of its ability to bind heavy metals such as copper. By acting as a metal ionophore Clioquinol transports metal ions from the extracellular environment into the cell and mobilizes weakly bound intracellular stores (Schimmer 2011). It then directs the metal to the proteasome resulting in disruption of this enzymatic complex. Clioquinol is capable of directly inhibiting the proteasome at higher concentrations. Thus, Clioquinol represents a novel therapeutic strategy to inhibit the proteasome. Given prior toxicology and pharmacology studies, Clioquinol could be rapidly repositioned as a new anti-cancer agent. The review by Schimmer 2011, highlights the mechanism of action of Clioquinol as a proteasome inhibitor. In addition, it discusses the human pharmacology and toxicology studies and how this information would guide a phase I clinical trial of this agent for patients with malignancy.